ISOC1: innate immunity interactions
Curated in InnateDB. Organism: Homo sapiens.

- ISOC1 interacts with ELAVL1 (physical association; ISOC1 rna). anti bait coimmunoprecipitation, epithelial cell, cervical cancer cell line, PMID 19322201